# C1x-C1y:*-C6a:C5x+C8y-C5x+C8y
KEGG reaction class RC02391 (atom-type changes at the reaction centre, the different atoms and the matched atoms)

[Substrate-product pairs]
- C-13(2)-Carboxypyropheophorbide a / Pyropheophorbide a

[Reactions]
- C-13(2)-Carboxypyropheophorbide a <=> Pyropheophorbide a + CO2 (R08976)
